BCYRN1 (Homo sapiens): relations recorded in Comparative Toxicogenomics Database

BCYRN1 is affected by 17beta-estradiol [PMID 31614463]; 2,2',5,5'-tetrachlorobiphenyl [PMID 36804509]; Aflatoxin B2 alpha [PMID 30157460]; Arsenic [PMID 25304211]; aflatoxin B1 [PMID 27153756, 30157460]; benzo[a]pyrene [PMID 30157460, 32234424]; benzo[e]pyrene [PMID 30157460]; bisphenol A [PMID 31601247]; chloropicrin [PMID 26352163]; cisplatin [PMID 27392435]; cyclosporin A [PMID 27989131]; doxorubicin [PMID 29803840]; hydrogen peroxide [PMID 21179406]; methapyrilene [PMID 30157460]; valproic acid [PMID 29154799].